# ABRAXAS2
Organism: Homo sapiens
Identifier: Q15018
Protein name: BRISC complex subunit Abraxas 2

Regulation collected from pathway and interaction resources:
1. Binding partners, no direction known: BABAM2 [HINT, InnateDB, IntAct, SPIKE; PMID 17353931, 19615732, 31142841, 31253574, 33961781, 17145710]; BRCC3 [HINT, IntAct; PMID 19615732, 20032457, 31142841, 31253574, 33961781, 37398436]; SMURF2 [HPRD, SPIKE; PMID 15231748]

Intercellular roles and location: intracellular